Organism: Homo sapiens
Source: Wang, function

Members (13):
ANAPC2, DLD, DTX1, ITCH, RNF14, SMURF1, STUB1, UBA7, UBE2D1, UBE2D2, UBE2D3, UBE2I, UBE3A

Category: Ligase